Pathway: tRNA-queuosine biosynthesis
Organism: Cytophaga hutchinsonii (strain ATCC 33406 / DSM 1761 / CIP 103989 / NBRC 15051 / NCIMB 9469 / D465)

Class: tRNA modification

Member: S-adenosylmethionine:tRNA ribosyltransferase-isomerase, gene queA (CHU_3055), UniProt Q11QL8, EC 2.4.99.17
  7-aminomethyl-7-carbaguanosine(34) in tRNA + S-adenosyl-L-methionine = epoxyqueuosine(34) in tRNA + adenine + L-methionine + 2 H(+) [RHEA:32155]
  Location: Cytoplasm
  Evidence for the pathway: by sequence model
